INPP1: pathway-derived functional interactions
Reactome functional interaction network. Organism: Homo sapiens.

- INPP1 is acted on by [expression control] NFKB1.